Left side:
- D-cellotetraose [cellotetraose]: CHEBI:62974; formula C24H42O21, charge 0; SMILES OC[C@H]1O[C@@H](O[C@H]2[C@H](O)[C@@H](O)[C@H](O[C@H]3[C@H](O)[C@@H](O)[C@H](O[C@H]4[C@H](O)[C@@H](O)C(O)O[C@@H]4CO)O[C@@H]3CO)O[C@@H]2CO)[C@H](O)[C@@H](O)[C@@H]1O
Right side:
- beta-D-glucosyl-(1->4)-beta-D-glucosyl-(1->4)-beta-D-glucosyl-(1->4)-D-mannopyranose [β-D-glucosyl-(1→4)-β-D-glucosyl-(1→4)-β-D-glucosyl-(1→4)-D-mannopyranose]: CHEBI:233957; formula C24H42O21, charge 0; SMILES OC[C@H]1O[C@@H](O[C@H]2[C@H](O)[C@@H](O)[C@H](O[C@H]3[C@H](O)[C@@H](O)[C@H](O[C@H]4[C@H](O)[C@H](O)C(O)O[C@@H]4CO)O[C@@H]3CO)O[C@@H]2CO)[C@H](O)[C@@H](O)[C@@H]1O
Reaction SMILES (left to right): OC[C@H]1O[C@@H](O[C@H]2[C@H](O)[C@@H](O)[C@H](O[C@H]3[C@H](O)[C@@H](O)[C@H](O[C@H]4[C@H](O)[C@@H](O)C(O)O[C@@H]4CO)O[C@@H]3CO)O[C@@H]2CO)[C@H](O)[C@@H](O)[C@@H]1O>>OC[C@H]1O[C@@H](O[C@H]2[C@H](O)[C@@H](O)[C@H](O[C@H]3[C@H](O)[C@@H](O)[C@H](O[C@H]4[C@H](O)[C@H](O)C(O)O[C@@H]4CO)O[C@@H]3CO)O[C@@H]2CO)[C@H](O)[C@@H](O)[C@@H]1O
Status: approved, chemically balanced.

Enzymes curated in Swiss-Prot (2 proteins, 2 organisms):
- Bacteroides fragilis (strain ATCC 25285 / DSM 2151 / CCUG 4856 / JCM 11019 / LMG 10263 / NCTC 9343 / Onslow / VPI 2553 / EN-2): bfce, Cellobiose 2-epimerase (Q5LH66; experimental; PMID:19202279)
- Hominimerdicola alba (Ruminococcus albus): ce-ne1, Cellobiose 2-epimerase (P0DKY4; experimental; PMID:17612504)

Literature: PMID:17612504

These participants make up RHEA:84443: D-cellotetraose = beta-D-glucosyl-(1->4)-beta-D-glucosyl-(1->4)-beta-D-glucosyl-(1->4)-D-mannopyranose
